Organism: Pseudomonas aeruginosa PAO1
Location: Outer Membrane
General function: transport
Specific function: porin activity

Protein: probable porin (PA0189); also called opdI